Left side:
- 1-octadecanoyl-2-(5Z,8Z,11Z,14Z-eicosatetraenoyl)-sn-glycero-3-phosphocholine [1-stearoyl-2-arachidonoyl-sn-glycero-3-phosphocholine]: CHEBI:74965; formula C46H84NO8P, charge 0; SMILES CCCCC/C=C\C/C=C\C/C=C\C/C=C\CCCC(=O)O[C@H](COC(=O)CCCCCCCCCCCCCCCCC)COP(=O)([O-])OCC[N+](C)(C)C
- O2 [dioxygen]: CHEBI:15379; formula O2, charge 0; SMILES O=O
Right side:
- 1-octadecanoyl-2-(15-hydroperoxy-5Z,8Z,11Z,13E-eicosatetraenoyl)-sn-glycero-3-phosphocholine [1-stearoyl-2-(15-hydroperoxyarachidonoyl)-sn-glycero-3-phosphocholine zwitterion]: CHEBI:146283; formula C46H84NO10P, charge 0; SMILES CCCCCCCCCCCCCCCCCC(=O)OC[C@H](COP(=O)([O-])OCC[N+](C)(C)C)OC(=O)CCC/C=C\C/C=C\C/C=C\C=C\C(CCCCC)OO
Reaction SMILES (left to right): CCCCC/C=C\C/C=C\C/C=C\C/C=C\CCCC(=O)O[C@H](COC(=O)CCCCCCCCCCCCCCCCC)COP(=O)([O-])OCC[N+](C)(C)C.O=O>>CCCCCCCCCCCCCCCCCC(=O)OC[C@H](COP(=O)([O-])OCC[N+](C)(C)C)OC(=O)CCC/C=C\C/C=C\C/C=C\C=C\C(CCCCC)OO
Status: approved, chemically balanced.

Enzymes curated in Swiss-Prot (3 proteins, 3 organisms):
- Homo sapiens (Human): ALOX15B, Polyunsaturated fatty acid lipoxygenase ALOX15B (O15296; physiological direction left-to-right; experimental; PMID:27435673)
- Mus musculus (Mouse): Alox8, Polyunsaturated fatty acid lipoxygenase ALOX8 (O35936; physiological direction left-to-right; experimental; PMID:27435673)
- Rattus norvegicus (Rat): Alox15b, Polyunsaturated fatty acid lipoxygenase ALOX15B (Q8K4F2; physiological direction left-to-right; by similarity)

Literature: PMID:27435673

These participants make up RHEA:63264: 1-octadecanoyl-2-(5Z,8Z,11Z,14Z-eicosatetraenoyl)-sn-glycero-3-phosphocholine + O2 = 1-octadecanoyl-2-(15-hydroperoxy-5Z,8Z,11Z,13E-eicosatetraenoyl)-sn-glycero-3-phosphocholine
